Pathway: L-glutamate degradation via mesaconate pathway
Organism: Escherichia coli O157:H7

Class: Amino-acid degradation

Sub-pathway: acetate and pyruvate from L-glutamate
Step 1 of 4: Glutamate mutase epsilon subunit, gene glmE (ECs0762), UniProt Q8X987, EC 5.4.99.1
  (2S,3S)-3-methyl-L-aspartate = L-glutamate [RHEA:12857]
  Cofactors: adenosylcob(III)alamin
  Function: Catalyzes the carbon skeleton rearrangement of L-glutamate to L-threo-3-methylaspartate ((2S,3S)-3-methylaspartate).
  Evidence for the pathway: by sequence model
Step 1 of 4: Glutamate mutase sigma subunit, gene glmS (Z0895), UniProt P58620, EC 5.4.99.1
  (2S,3S)-3-methyl-L-aspartate = L-glutamate [RHEA:12857]
  Cofactors: adenosylcob(III)alamin
  Evidence for the pathway: by sequence model
